Organism: Homo sapiens

Regulation collected from pathway and interaction resources:
- E2F4 (Transcription factor E2F4) induces transcription of [this gene product] [HOCOMOCO, HTRI, HTRIdb, DoRothEA confidence C; PMID 11799066]
- hsa-miR-548d targets the mRNA of [this gene product] [miRTarBase; PMID 31937753]
- Binding partners, no direction known: POU5F1 [HPRD, SPIKE; PMID 11891324, 17145710]

Intercellular roles and location: intracellular

Target: FOXD3
Identifier: Q9UJU5
Protein name: Forkhead box protein D3